gmuB to gmuG operon
Bacillus subtilis 168, SubtiWiki

Genes in order:
1. gmuB (BSU_05810): glucomannan-specific lichenan-specific PTS, EIIB component
2. gmuA (BSU_05820): glucomannan-specific lichenan-specific PTS, EIIA component
3. gmuC (BSU_05830): glucomannan-specific lichenan-specific PTS, EIIC component
4. gmuD (BSU_05840): phospho-beta-mannosidase
5. gmuR (BSU_05850): transcriptional repressor (GntR family)
6. gmuE (BSU_05860): mannose kinase
7. gmuF (BSU_05870): mannose-6-P-isomerase
8. gmuG (BSU_05880): beta-1,4-mannanase

Activated by: abrB
Repressed by: ccpA, gmuR
Sigma factor: sigA
